Organism: Homo sapiens

Regulation collected from pathway and interaction resources:
1. Signalling regulators without a cited paper, each activates [this gene product]: RAP1A [KEGG, Wang]; TERF2IP [KEGG]
2. NR1I2 (Nuclear receptor subfamily 1 group I member 2) induces transcription of [this gene product] [HOCOMOCO, HTRI, HTRIdb, DoRothEA confidence C; PMID 19129222]
3. Binding partners, no direction known: SH3KBP1 [ELM, HINT, IntAct; PMID 15090612, 17314030]

Intercellular roles and location: intracellular, plasma membrane

Target: ARAP3
Identifier: Q8WWN8
Protein name: Arf-GAP with Rho-GAP domain, ANK repeat and PH domain-containing protein 3